EC 1.14.11.3: pyrimidine-deoxynucleoside 2'-dioxygenase

Reaction catalysed:
- 2'-deoxyuridine + 2-oxoglutarate + O2 = uridine + succinate + CO2
Other names: deoxyuridine 2'-dioxygenase; deoxyuridine 2'-hydroxylase; pyrimidine-deoxynucleoside,2-oxoglutarate 2'-dioxygenase; pyrimidine deoxyribonucleoside 2'-hydroxylase; thymidine 2'-dioxygenase; thymidine 2'-hydroxylase; thymidine 2-oxoglutarate dioxygenase; thymidine dioxygenase
Comments:
- Also acts on thymidine (cf. EC 1.14.11.10).
Class: Oxidoreductases (EC 1.-.-.-) > Acting on paired donors, with incorporation or reduction of molecular oxygen. The oxygen incorporated need not be derived from O2 (EC 1.14.-.-) > With 2-oxoglutarate as one donor, and incorporation of one atom each of oxygen into both donors (EC 1.14.11.-)
Rhea reactions: 2'-deoxyuridine + 2-oxoglutarate + O2 = uridine + succinate + CO2 (RHEA:21076)
